Gadolinium
Mus musculus, Comparative Toxicogenomics Database, MeSH D005682

Gadolinium results in decreased activity of protein:
- Trpc6 (PMID 11179201)

Interactions in context:
- Gadolinium inhibits the reaction [[Carbachol results in increased activity of CHRM1 protein] which results in increased abundance of Calcium] (PMID 18316702)
- Gadolinium inhibits the reaction [Glucose results in increased expression of DDIT3 protein] (PMID 30076216)
- GNAQ protein results in increased susceptibility to Gadolinium (PMID 15068510)
- Gadolinium inhibits the reaction [Glucose results in increased expression of HSPA5 protein] (PMID 30076216)
- Gadolinium inhibits the reaction [IFT88 protein mutant form results in increased uptake of Calcium] (PMID 16396941)
- Gadolinium inhibits the reaction [allyl isothiocyanate results in increased activity of TRPA1 protein] (PMID 15843607)

Effects on cell and tissue processes:
- Gadolinium inhibits the reaction [Glucose results in increased cell death], in Neurons, Cell Line, Tumor (PMID 30076216)
- [gadobutrol results in increased xenobiotic transport] which results in increased chemical synthesis of Gadolinium, in 3T3-L1 Cells, Intracellular Space (PMID 37437671)
- [gadodiamide results in increased xenobiotic transport] which results in increased chemical synthesis of Gadolinium, in 3T3-L1 Cells, Intracellular Space (PMID 37437671)
